# HIF3A
Organism: Homo sapiens
Identifier: Q9Y2N7
Protein name: Hypoxia-inducible factor 3-alpha

Regulation collected from pathway and interaction resources:
PINK1 (Serine/threonine-protein kinase PINK1, mitochondrial) inhibits HIF3A [RLIMS-P, SIGNOR, iPTMnet; PMID 27551449]
PRKN (E3 ubiquitin-protein ligase parkin) inhibits HIF3A [SIGNOR; PMID 27551449]
AR (Androgen receptor) regulates transcription of HIF3A [HTRIdb; PMID 20610535]
hsa-miR-210-3p targets the mRNA of HIF3A [miRTarBase; PMID 24927770]
hsa-miR-29b targets the mRNA of HIF3A [miRTarBase; PMID 32296392]
hsa-miR-485-5p targets the mRNA of HIF3A [miRTarBase; PMID 24927770]
Phosphorylation at Thr12 by PINK1 [RLIMS-P, SIGNOR; PMID 27551449]
Binding partners, no direction known: ARNT [HINT, InnateDB; PMID 16126907, 26160453]; HIF1A [HPRD, InnateDB; PMID 11734856, 16126907]; VHL [HPRD, LMPID; PMID 12538644]

Intercellular roles and location: intracellular, transmembrane, transmembrane predicted